Organism: Dictyostelium discoideum
Source: Gene Ontology annotations (dictyBase)

Targets (2):
- pkbA (P54644), AKT family protein kinase: target of protein kinase regulator activity, mutant phenotype, PMID 20200230
- pkgB (P28178), SGK family protein kinase: target of protein kinase regulator activity, mutant phenotype, PMID 20200230

Protein: lst8
Regulator gene: DDB_G0292592, WD40 repeat-containing protein
